Drug: Osalmid (JAN/INN)
KEGG drug D01579

## Properties
Formula: C13H11NO3
Exact mass: 229.0739
Mol weight: 229.23

## Efficacy
Choleretic

## Cross-references
CAS: 526-18-1
PubChem: 7848642
LigandBox: D01579
NIKKAJI: J2.063J
